Organism: Homo sapiens

Ligands in cell-cell communication lists:
1. GDF15 (Growth/differentiation factor 15): listed by CellPhoneDB (via LIANA), CellTalkDB, ConnectomeDB2025, Guide to Pharmacology (via LIANA), ICELLNET v2, LIANA consensus, NicheNet v2, connectomeDB2020; Cytokine: TGF; secreted ligand; PMID 28846097, 28953886, 28846098, 28846099

Receptor: GFRAL
Protein name: GDNF family receptor alpha-like